A biochemical reaction

Equation
sn-Glycerol 3-phosphate + Acyl-CoA <=> 2-Acyl-sn-glycerol 3-phosphate + CoA

Compounds
- CoA (C00010, C21H36N7O16P3S)
- Acyl-CoA (C00040, C22H35N7O17P3SR)
- sn-Glycerol 3-phosphate (C00093, C3H9O6P)
- 2-Acyl-sn-glycerol 3-phosphate (C03974, C4H8O7PR)

Substrate-product pairs
- CoA / Acyl-CoA (RC00004)
- sn-Glycerol 3-phosphate / 2-Acyl-sn-glycerol 3-phosphate (RC00037)

Pathways
- Glycerophospholipid metabolism (map00564)
- Biosynthesis of secondary metabolites (map01110)

Name of this reaction: acyl-CoA:sn-glycerol-3-phosphate 2-O-acyltransferase
KEGG reaction R06872

Enzymes
- glycerol-3-phosphate 2-O-acyltransferase (EC 2.3.1.198)

Orthologs
- glycerol-3-phosphate acyltransferase (GPAT, K13508): Arabidopsis GPAT4, GPAT2, GPAT1, GPAT6, GPAT5, GPAT8, GPAT3, GPAT7

Cross-references
- RHEA: 33562
